norisoboldine
Mus musculus, Comparative Toxicogenomics Database, MeSH C464745

Norisoboldine results in increased expression of mRNA:
- Cyp1a1 (PMID 26221077)

Norisoboldine affects the localization of protein:
- Rela (PMID 26221077)

Interactions in context:
- norisoboldine binds to and affects the localization of and results in increased activity of AHR protein (PMID 26221077)
- norisoboldine inhibits the reaction [TNFSF11 protein inhibits the reaction [RELA protein binds to AHR protein]] (PMID 26221077)
- norisoboldine inhibits the reaction [TNFSF11 protein promotes the reaction [HIF1A protein binds to AHR protein]] (PMID 26221077)
- norisoboldine promotes the reaction [AHR protein binds to ARNT protein] (PMID 26221077)
- norisoboldine inhibits the reaction [TNFSF11 protein affects the localization of RELA protein] (PMID 26221077)
- alpha-naphthoflavone inhibits the reaction [norisoboldine inhibits the reaction [TNFSF11 protein results in increased expression of VEGFA mRNA]] (PMID 26221077)
- norisoboldine inhibits the reaction [TNFSF11 protein results in increased expression of VEGFA mRNA] (PMID 26221077)
- Resveratrol inhibits the reaction [norisoboldine inhibits the reaction [TNFSF11 protein results in increased expression of VEGFA mRNA]] (PMID 26221077)

Effects on cell and tissue processes:
- alpha-naphthoflavone inhibits the reaction [norisoboldine inhibits the reaction [TNFSF11 protein results in decreased cytoplasmic sequestering of NF-kappaB]], in RAW 264.7 Cells (PMID 26221077)
- alpha-naphthoflavone inhibits the reaction [norisoboldine inhibits the reaction [[TNFSF11 protein results in decreased cytoplasmic sequestering of NF-kappaB] which affects the localization of RELA protein]], in RAW 264.7 Cells (PMID 26221077)
- norisoboldine inhibits the reaction [TNFSF11 protein results in decreased cytoplasmic sequestering of NF-kappaB], in RAW 264.7 Cells (PMID 26221077)
- norisoboldine inhibits the reaction [[TNFSF11 protein results in decreased cytoplasmic sequestering of NF-kappaB] which affects the localization of RELA protein], in RAW 264.7 Cells (PMID 26221077)
- Resveratrol inhibits the reaction [norisoboldine inhibits the reaction [TNFSF11 protein results in decreased cytoplasmic sequestering of NF-kappaB]], in RAW 264.7 Cells (PMID 26221077)
- Resveratrol inhibits the reaction [norisoboldine inhibits the reaction [[TNFSF11 protein results in decreased cytoplasmic sequestering of NF-kappaB] which affects the localization of RELA protein]], in RAW 264.7 Cells (PMID 26221077)
- alpha-naphthoflavone inhibits the reaction [norisoboldine inhibits the reaction [TNFSF11 protein results in increased positive regulation of NIK/NF-kappaB signaling]], in RAW 264.7 Cells (PMID 26221077)
- alpha-naphthoflavone inhibits the reaction [norisoboldine inhibits the reaction [[TNFSF11 protein results in increased positive regulation of NIK/NF-kappaB signaling] which affects the localization of RELA protein]], in RAW 264.7 Cells (PMID 26221077)
- norisoboldine inhibits the reaction [TNFSF11 protein results in increased positive regulation of NIK/NF-kappaB signaling], in RAW 264.7 Cells (PMID 26221077)
- norisoboldine inhibits the reaction [[TNFSF11 protein results in increased positive regulation of NIK/NF-kappaB signaling] which affects the localization of RELA protein], in RAW 264.7 Cells (PMID 26221077)
- Resveratrol inhibits the reaction [norisoboldine inhibits the reaction [TNFSF11 protein results in increased positive regulation of NIK/NF-kappaB signaling]], in RAW 264.7 Cells (PMID 26221077)
- Resveratrol inhibits the reaction [norisoboldine inhibits the reaction [[TNFSF11 protein results in increased positive regulation of NIK/NF-kappaB signaling] which affects the localization of RELA protein]], in RAW 264.7 Cells (PMID 26221077)
- alpha-naphthoflavone inhibits the reaction [norisoboldine results in decreased positive regulation of osteoclast differentiation], in RAW 264.7 Cells (PMID 26221077)
- norisoboldine results in decreased positive regulation of osteoclast differentiation, in RAW 264.7 Cells (PMID 26221077)
- Resveratrol inhibits the reaction [norisoboldine results in decreased positive regulation of osteoclast differentiation], in RAW 264.7 Cells (PMID 26221077)
- norisoboldine results in increased positive regulation of protein import into nucleus, in RAW 264.7 Cells (PMID 26221077)
- [norisoboldine results in increased positive regulation of protein import into nucleus] which affects the localization of AHR protein, in RAW 264.7 Cells (PMID 26221077)
